Automatic matches of the figure's words to Homo sapiens gene names (unchecked): GPI

Caption: Expression changes of DEGs in starch and sucrose metabolism pathway caused by drought stress of various-duration. INV represents beta-fructofuranosidase, HK represents hexokinase, FK represents fructokinase, BGS represents beta-glucosidase, GN5_6 represents glucan endo-1,3-beta-glucosidase 5/6, GPI represents glucose-6-phosphate isomerase, GLUS represents glucan 1,3-beta-glucosidase, EGS represents endoglucanase, SPP represents sucrose-6-phosphatase, PGM represents phosphoglucomutas, SUS represents sucrose synthase, GPA represents glucose-1-phosphate adenylyltransferase, TPS represents trehalose 6-phosphate synthase/phosphatase, SSS represents starch synthase, WAXY represents granule-bound starch synthase, GLP represents glycogen phosphorylase, TPP represents trehalose 6-phosphate phosphatase, GBE1 represents 1,4-alpha-glucan branching enzyme, AMYA represents alpha-amylase, AMYB represents beta-amylase, α-TREH represents alpha, alpha-trehalase
Paper: Response of sorghum (Sorghum bicolor (L.) Moench) to various-duration of drought: physiology, transcriptome, and weighted gene co-expression network analysis. Qian Ma, et al. BMC Plant Biol. 2026;26(NA). PMC12990411, F11
Pathway figure: Expression changes of DEGs in starch and sucrose metabolism pathway caused by drought stress of various-duration
